Tyrosine-protein kinase SYK (gene SYK, UniProt P43405, HMDBP01458, locus 9q22); also called Spleen tyrosine kinase

Organism: Homo sapiens
EC: 2.7.10.2
General function: Involved in protein kinase activity
Specific function: Positive effector of BCR-stimulated responses. Couples the B-cell antigen receptor (BCR) to the mobilization of calcium ion either through a phosphoinositide 3-kinase-dependent pathway, when not phosphorylated on tyrosines of the linker region, or through a phospholipase C-gamma-dependent pathway, when phosphorylated on Tyr-348 and Tyr-352. Thus the differential phosphorylation of Syk can determine the pathway by which BCR is coupled to the regulation of intracellular calcium ion. Phosphorylates USP25 and regulates its intracellular levels
Domains: SH2 (PF00017), Pkinase_Tyr (PF07714)

Pathways:
Fc Epsilon Receptor I Signaling in Mast Cells (SMP00358)

Associated metabolites:
Calcium

Gene Ontology:
Component: cytoplasm; intracellular part; cell part
Function: protein tyrosine kinase activity; non-membrane spanning protein tyrosine kinase activity; protein kinase activity; nucleoside binding; purine nucleoside binding; kinase activity; transferase activity, transferring phosphorus-containing groups; adenyl nucleotide binding; transferase activity; adenyl ribonucleotide binding; atp binding; protein binding; binding; catalytic activity
Process: metabolic process; protein amino acid autophosphorylation; phosphate metabolic process; intracellular signaling pathway; signaling; signaling pathway; phosphorylation; cellular metabolic process; protein amino acid phosphorylation; phosphorus metabolic process

References:
PMID 15489334, PMID 19690332, PMID 19369195, PMID 18088087, PMID 18083107, PMID 17389395, PMID 7895172, PMID 12522270, PMID 7513161, PMID 8163536, PMID 8168854, PMID 9535867, PMID 10449770, PMID 11162587, PMID 19909739, PMID 8590001, PMID 9698567